1-deoxy-D-xylulose 5-phosphate biosynthesis in Natranaerobius thermophilus (strain ATCC BAA-1301 / DSM 18059 / JW/NM-WN-LF)

Class: Metabolic intermediate biosynthesis

Sub-pathway: 1-deoxy-D-xylulose 5-phosphate from D-glyceraldehyde 3-phosphate and pyruvate
Step 1 of 1: 1-deoxy-D-xylulose-5-phosphate synthase, gene dxs (Nther_1694), UniProt B2A526, EC 2.2.1.7
  D-glyceraldehyde 3-phosphate + pyruvate + H(+) = 1-deoxy-D-xylulose 5-phosphate + CO2 [RHEA:12605]
  Cofactors: Mg(2+), thiamine diphosphate
  Evidence for the pathway: by sequence model
